spo0F
Bacillus subtilis 168, DBTBS 4.1

Genes
Genes Synonyms Direction Genome position Function COG ID
spo0F
- 3809550..3809924 COG2204T

Operon evidence: lacZ transcriptional fusions
Reference: Trach K, et al. (1988)
Comments: The stem-loop proposed by Trach et al. lacks a T-stretch.

Promoters

Binding factor Regulation Location Absolute position Binding seq.(cis-element) Experimental evidence
SigA Promoter -44:+20 3809979..3810042 GAAAATGCTCAGAAAATGTCGTAAAGTAGACTATTATAATTAAAGGAAATAGGAAAATCAAACA Trach K, et al. (1988): S1
Lewandoski M, et al. (1986): S1
SigH Promoter -43:+9 3809958..3810009 TTATAATTAAAGGAAATAGGAAAATCAAACAGAATACATACAATACTGCTTA Predich M, et al. (1992): PE, in-vitro transcription, dinucleotide priming
Lewandoski M, et al. (1986): S1
Spo0A Positive -84:-51 3810012..3810049 CAAAAGAGAAAATGCTCAGAAAATGTCGTAAAGTAGAC Strauch MA, et al. (1993): DP SDM FT
Spo0A Positive +11:+53 3809913..3809955 TTTGACGAAAATCATAATATTGGGGTGTAAAATGATGAATGAA Strauch MA, et al. (1993): DP SDM FT

Terminator

No Data
